L-1-phosphatidyl-inositols (cpd27343) in ModelSEED biochemistry

formula C11H16O13PR2, charge -1; SMILES *C(=O)OC[C@H](COP(=O)([O-])O[C@@H]1[C@H](O)[C@H](O)[C@@H](O)[C@H](O)[C@H]1O)OC(*)=O

Synonyms: 1-phosphatidyl-1D-myo-inositol; 1-phosphatidyl-1D-myo-inositol anion; 1-phosphatidyl-1D-myo-inositol anions; 2,3-bis(alkanoyloxy)propyl (1S,2R,3R,4S,5S,6R)-2,3,4,5,6-pentahydroxycyclohexyl phosphate; PI; PtdIns; a (3-phosphatidyl)-1-D-inositol; a 1,2-diacyl-sn-glycero-3-phospho-(1D-myo-inositol)

MetaCyc Glycerophosphoinositols, L-1-phosphatidyl-inositols, Phosphatidylinositols; ChEBI 57880

Formed in:
- L-Inositol + CDPDIACYLGLYCEROL <=> CMP + H+ + L-1-phosphatidyl-inositols (rxn17715, EC 2.7.8.11)
- H2O + CPD-177 <=> Phosphate + L-1-phosphatidyl-inositols (rxn20577, EC 3.1.3.64)
- H2O + CPD-1108 <=> Phosphate + L-1-phosphatidyl-inositols (rxn21262, EC 3.1.3.-)
- H2O + 1-PHOSPHATIDYL-1D-MYO-INOSITOL-5-PHOSPHA <=> Phosphate + L-1-phosphatidyl-inositols (rxn21265, EC 3.1.3.-)
- 1-Acylglycerophosphoinositol + ACYL-COA <=> CoA + L-1-phosphatidyl-inositols (rxn47968)
- L-Inositol + a CDP-1,2-diacyl-sn-glycerol <=> CMP + H+ + L-1-phosphatidyl-inositols (rxn48690)
- H2O + 1-Phosphatidyl-1D-myo-inositol 3-phosphate <=> Phosphate + L-1-phosphatidyl-inositols (rxn48746)
- 2 1-Acylglycerophosphoinositol <=> sn-glycero-3-Phospho-1-inositol + L-1-phosphatidyl-inositols (rxn50147)
- 1-Acylglycerophosphoinositol + an acyl-CoA <=> CoA + L-1-phosphatidyl-inositols (rxn50152)
- an acyl-CoA + a 2-acyl-sn-glycero-3-phospho-D-myo-inositol <=> CoA + L-1-phosphatidyl-inositols (rxn50368)
- L-1-phosphatidyl-inositols [inside] <=> L-1-phosphatidyl-inositols [outside] (rxn50855)
- H2O + 1-Phosphatidyl-1D-myo-inositol 5-phosphate <=> Phosphate + L-1-phosphatidyl-inositols (rxn51329)
- 1-Acylglycerophosphoinositol + a 1-acyl-sn-glycero-3-phosphocholine <=> Glycerophosphocholine + L-1-phosphatidyl-inositols (rxn51953)
- H2O + Phosphatidylinositol 4-phosphate <=> Phosphate + L-1-phosphatidyl-inositols (rxn53938)
Consumed in:
- ATP + L-1-phosphatidyl-inositols <=> ADP + H+ + CPD-177 (rxn16849, EC 2.7.1.137)
- ATP + L-1-phosphatidyl-inositols <=> ADP + H+ + CPD-1108 (rxn16850, EC 2.7.1.67)
- UDP-N-acetylglucosamine + L-1-phosphatidyl-inositols <=> UDP + H+ + CPD-452 (rxn17556, EC 2.4.1.198)
- L-1-phosphatidyl-inositols <=> D-myo-Inositol 1,2-cyclic phosphate + 1,2-Diacyl-sn-glycerol (rxn17859, EC 4.6.1.13)
- H2O + L-1-phosphatidyl-inositols <=> CPD-1115 + Carboxylates (rxn20582, EC 3.1.1.52)
- L-1-phosphatidyl-inositols + Plant-Ceramides-I <=> 1,2-Diacyl-sn-glycerol + Inositolphosphoryl-Ceramides (rxn24445)
- GDP-mannose + L-1-phosphatidyl-inositols <=> GDP + H+ + 1-phosphatidyl-myo-inositol 2-mannose (rxn40686, EC 2.4.1.345)
- CPD3DJ-82 + L-1-phosphatidyl-inositols <=> 1,2-Diacyl-sn-glycerol + Inositolphosphoryl-Ceramides (rxn41363)
- H2O + L-1-phosphatidyl-inositols <=> H+ + Inositol 1-phosphate + 1,2-Diacyl-sn-glycerol (rxn43382, EC 3.1.4.11)
- Alpha-hydroxyphytoceramides + L-1-phosphatidyl-inositols <=> 1,2-Diacyl-sn-glycerol + IPC (rxn44436)
- L-1-phosphatidyl-inositols + MIPC <=> 1,2-Diacyl-sn-glycerol + M(IP)2C (rxn47905)
- H2O + L-1-phosphatidyl-inositols <=> 1-Acylglycerophosphoinositol + Carboxylates (rxn48243, EC 3.1.1.52)
- ATP + L-1-phosphatidyl-inositols <=> ADP + H+ + 1-Phosphatidyl-1D-myo-inositol 3-phosphate (rxn48776)
- UDP-N-acetylglucosamine + L-1-phosphatidyl-inositols <=> UDP + H+ + a 6-(N-acetyl-alpha-D-glucosaminyl)-1-phosphatidyl-1D-myo-inositol (rxn48933)
- L-1-phosphatidyl-inositols <=> D-myo-Inositol 1,2-cyclic phosphate + a 1,2-diacyl-sn-glycerol (rxn49116)
- H2O + L-1-phosphatidyl-inositols <=> Carboxylic acid + 1-Acylglycerophosphoinositol (rxn49179)
- ATP + L-1-phosphatidyl-inositols <=> ADP + H+ + Phosphatidylinositol 4-phosphate (rxn49314)
- 2 H2O + L-1-phosphatidyl-inositols <=> sn-glycero-3-Phospho-1-inositol + 2 a carboxylate (rxn50125)
- Ceramide II + L-1-phosphatidyl-inositols <=> a 1,2-diacyl-sn-glycerol + an N-acyl-(4R)-4-hydroxysphinganine-1-phosphoinositol (rxn50192)
- L-1-phosphatidyl-inositols + an N-acylsphinganine <=> Inositolphosphoryl-Ceramides + a 1,2-diacyl-sn-glycerol (rxn50193)
- L-1-phosphatidyl-inositols + Cer(d18:0/26:0) <=> IPC-1 (C26) + a 1,2-diacyl-sn-glycerol (rxn50228)
- L-1-phosphatidyl-inositols + Cer(d18:0/24:0) <=> IPC-1 (C24) + a 1,2-diacyl-sn-glycerol (rxn50229)
- L-1-phosphatidyl-inositols + N-(2-hydroxyhexacosanoyl)-sphinganine <=> IPC-2' (C26) + a 1,2-diacyl-sn-glycerol (rxn50230)
- H2O + L-1-phosphatidyl-inositols <=> Carboxylic acid + a 2-acyl-sn-glycero-3-phospho-D-myo-inositol (rxn50367)
- H2O + L-1-phosphatidyl-inositols <=> H+ + Inositol 1-phosphate + a 1,2-diacyl-sn-glycerol (rxn51742)
- ATP + L-1-phosphatidyl-inositols <=> ADP + H+ + 1-Phosphatidyl-1D-myo-inositol 5-phosphate (rxn51960)
- L-1-phosphatidyl-inositols + an N-acyl-sphingoid base <=> a 1,2-diacyl-sn-glycerol + an inositol-1-phosphoceramide (rxn53923)
- L-1-phosphatidyl-inositols + a mannosylinositol-1-phospho-N-acyl-sphingoid base <=> a 1,2-diacyl-sn-glycerol + an inositol phosphomannosylnositol-1-phospho-N-acylsphingoid base (rxn53927)
- L-1-phosphatidyl-inositols + a mannosylinositol-1-phospho-N-(2-hydroxyacyl)-4R-hydroxysphingoid base <=> a 1,2-diacyl-sn-glycerol + an inositol phosphomannosylnositol-1-phospho-N-(2-hydroxyacyl)-4R-hydroxysphingoid base (rxn53928)
- L-1-phosphatidyl-inositols + an N-(2R-hydroxy-very-long-chain fatty acyl)-(R)-4-hydroxysphingoid base <=> a 1D-myo-inositol-1-phospho-N-[(R)-2-hydroxy-very-long-chain fatty acyl]-(R)-4-hydroxysphingoid base + a 1,2-diacyl-sn-glycerol (rxn55709)
- L-1-phosphatidyl-inositols + an alpha-D-mannosyl-(1<->6)-1D-myo-inositol-1-phospho-N-[(R)-2-hydroxy-very-long-chain fatty acyl]-(R)-4-hydroxysphingoid base <=> an alpha-D-mannosyl-6-(1D-myo-inositol phospho)-(1<->6)-1D-myo-inositol-1-phospho-N-[(R)-2-hydroxy-very-long-chain fatty acyl]-(R)-4-hydroxysphingoid base + a 1,2-diacyl-sn-glycerol (rxn55710)
- L-1-phosphatidyl-inositols + an N-(2-hydroxy-very-long-chain fatty acyl)-(R)-4-hydroxysphingoid base <=> an inositol-1-phospho-N-(2-hydroxy-very-long-chain fatty acyl)-4R-hydroxysphingoid base + a 1,2-diacyl-sn-glycerol (rxn55721)
- L-1-phosphatidyl-inositols + an alpha-D-mannosyl-(1<->6)-1D-myo-inositol-1-phospho-N-(2-hydroxy-very-long-chain fatty acyl)-(R)-4-hydroxysphingoid base <=> an alpha-D-mannosyl-6-(1D-myo-inositol phospho)-(1<->6)-1D-myo-inositol-1-phospho-N-(2-hydroxy-very-long-chain fatty acyl)-(R)-4-hydroxysphingoid base + a 1,2-diacyl-sn-glycerol (rxn55723)
- H+ + L-1-phosphatidyl-inositols + an alpha-D-mannosylinositol-1-phospho-N-(2-hydroxyacyl)-4R-hydroxysphingoid base <=> an inositol-1-phospho-D-mannosyl-alpha-1->6-inositol-1-phospho-N-(2-hydroxyacyl)-4R-hydroxysphingoid base + a 1,2-diacyl-sn-glycerol (rxn56066)
- L-1-phosphatidyl-inositols + an alpha-mannosylinositol-1-phosphoceramide <=> an inositol-1-phospho-alpha-mannosylinositol-1-phosphoceramide + a 1,2-diacyl-sn-glycerol (rxn56069)
- H2O + L-1-phosphatidyl-inositols <=> Fatty-Acids + a 2-acyl-sn-glycero-3-phospho-D-myo-inositol (rxn57216)
- Ceramides + L-1-phosphatidyl-inositols <=> 1,2-Diacyl-sn-glycerol + an inositol-1-phosphoceramide (rxn57807)
- L-1-phosphatidyl-inositols + (4R)-4-hydroxy-N-[(2R)-2-hydroxy-very-long-chain-acyl]-1-O-{[6-O-(alpha-D-mannosyl)-1D-myo-inositol-1-O-yl]hydroxyphosphoryl}sphinganine <=> 1,2-Diacyl-sn-glycerol + (4R)-4-hydroxy-N-[(2R)-2-hydroxy-very-long-chain-acyl]-1-O-[hydroxy(6-O-{6-O-[(1D-myo-inositol-1-O-yl)phosphoryl]-alpha-D-mannosyl}-1D-myo-inositol-1-O-yl)hydroxyphosphoryl]sphinganine (rxn58707)
- L-1-phosphatidyl-inositols + a very-long-chain (2'R)-2'-hydroxy-phytoceramide <=> 1,2-Diacyl-sn-glycerol + IPC (rxn59963)